MCM10: pathway-derived functional interactions
Reactome functional interaction network. Organism: Homo sapiens.

MCM10 acts on [activation] POLA1, POLA2, POLE, POLE2, POLE3, POLE4, PRIM1, PRIM2.
MCM10 is acted on by [catalysis] ATR, ATRIP.
MCM10 is functionally linked, without direction, to [same complex, shared input] CDC45, CDC6, CDC7, CDK2, CDT1, CLSPN, DBF4, MCM2, MCM3, MCM4, MCM5, MCM6, MCM7, MCM8, ORC1, ORC2, ORC3, ORC4, ORC5, ORC6, RPA1, RPA2, RPA3, RPA4.